flusilazole
Mus musculus, Comparative Toxicogenomics Database, MeSH C061365

Flusilazole affects the expression of mRNA:
- Apoe, Axin2, Col2a1, Cyp51, Cyp7b1, Dact1, Dkk1, Dmd, Ebp, Efna1, Epha4, Etv4, Evx1, Fdps, Fgf8, Foxa1, Foxa2, Foxg1, Fzd4, Fzd8, Galr2, Gap43, Gas1, Gcm1, Gfra3, Gli2, Hhex, Hmgcr, Hoxb1, Hoxb5, Hoxc4, Hoxd4, Idi1, Insig2, Irx5, Itga8, Lef1, Lefty1, Lhx2, Mafb, Mecom, Mvd, Mvk, Myc, Myo6, Nodal, Nsdhl, Otx2, Pbx1, Pcdh8, Peg12, Pitx2, Pmvk, Porcn, Prrx2, Rspo3, Slit2, Slit3, Spry2, Tcf7, Tgfb2, Tgif1, Tm7sf2, Top2b, Tulp3, Vasp, Wnt5a, Wnt5b, Zbtb16, Zeb2 (PMID 22634333)
- Adgrl2, Ankrd10, Asf1b, B3gnt7, Bloc1s3, Cbx8, Ccne2, Ccng2, Cdc42, Cdx1, Cebpg, Clk1, Cripto, Ctdsp2, Dars1, Ddit4, Eif1, Fdft1, Foxb1, Gbx2, Hes1, Hoxa1, Hps6, Id2, Ier3, Il17rd, Impdh2, Insig1, Irgm1, Jakmip1, Jmjd6, Ldlr, Lrp8, Lsm11, Lss, Luc7l, Mesp2, Mettl16, Mrm1, Msmo1, Nectin2, Nfil3, Otx1, Pdxp, Pim1, Pmaip1, Prpf38b, Rab14, Rgs19, Rsrp1, Skap2, Sox13, Sqle, Srsf11, Tfap2c, Thap11, Thbs2, Tlcd3a, Trim59, Ubc, Utp14b, Wdr46, Zfp322a, Zfp410, Zfp503, Zfp647 (PMID 21195148)
- Col1a2 (PMID 24704097)
- Gata4 (PMID 34537371)

Flusilazole results in increased expression of mRNA:
- Cyp51, Hoxa1, Msmo1 (PMID 21192963)
- Tfap2a, Tubb3 (PMID 34737147)
- Dhrs3 (PMID 29337257)
- Nes (PMID 34537371)
- Pax6 (PMID 22634333)

Flusilazole results in decreased expression of mRNA:
- Bmp4, Hif1a, Nkx2-5, Snai2 (PMID 34537371)
- Mesp2 (PMID 21192963)

Flusilazole results in decreased expression of protein:
- Myh14 (PMID 34737147)

Flusilazole results in increased expression of protein:
- Tfap2a (PMID 34737147)

Effects on cell and tissue processes:
- flusilazole affects cardiac muscle cell differentiation, in Embryonic Stem Cells (PMID 24704097)
- flusilazole results in decreased cardiac muscle cell differentiation, in Embryonic Stem Cells, Cells, Cultured (PMID 29337257)
- flusilazole inhibits the reaction [[Dexamethasone co-treated with 1-Methyl-3-isobutylxanthine co-treated with INS protein] results in increased fat cell differentiation], in Skull, Bone Marrow, Stromal Cells, Cell Line (PMID 32473317)
- flusilazole results in increased negative regulation of cardiac muscle cell contraction, in Embryonic Stem Cells, Myocytes, Cardiac, Embryoid Bodies (PMID 34737147)
- flusilazole results in increased negative regulation of cardiac muscle cell differentiation, in Embryonic Stem Cells, Myocytes, Cardiac, Embryoid Bodies (PMID 34737147)
- flusilazole results in increased negative regulation of cardiac muscle cell differentiation, in Mouse Embryonic Stem Cells, Myocytes, Cardiac, Embryoid Bodies (PMID 34537371)
- Oxygen deficiency promotes the reaction [flusilazole results in increased negative regulation of cardiac muscle cell differentiation], in Mouse Embryonic Stem Cells, Myocytes, Cardiac, Embryoid Bodies (PMID 34537371)
- flusilazole results in increased negative regulation of cell population proliferation, in Embryonic Stem Cells (PMID 34737147)
- flusilazole results in increased negative regulation of cell population proliferation, in Mouse Embryonic Stem Cells (PMID 34537371)
- Oxygen deficiency inhibits the reaction [flusilazole results in increased negative regulation of cell population proliferation], in Mouse Embryonic Stem Cells (PMID 34537371)
- [Oxygen deficiency results in increased response to xenobiotic stimulus] which results in increased susceptibility to flusilazole, in Mouse Embryonic Stem Cells, Myocytes, Cardiac, Embryoid Bodies (PMID 34537371)
- [[Oxygen deficiency results in increased response to xenobiotic stimulus] which results in increased susceptibility to flusilazole] which results in increased expression of POU5F1 mRNA, in Mouse Embryonic Stem Cells, Myocytes, Cardiac, Embryoid Bodies (PMID 34537371)
- [Oxygen results in increased response to xenobiotic stimulus] which results in increased susceptibility to flusilazole, in Mouse Embryonic Stem Cells, Myocytes, Cardiac, Embryoid Bodies (PMID 34537371)
- [[Oxygen results in increased response to xenobiotic stimulus] which results in increased susceptibility to flusilazole] which results in decreased expression of MSX2 mRNA, in Mouse Embryonic Stem Cells, Myocytes, Cardiac, Embryoid Bodies (PMID 34537371)
- [[Oxygen results in increased response to xenobiotic stimulus] which results in increased susceptibility to flusilazole] which results in decreased expression of MYH6 mRNA, in Mouse Embryonic Stem Cells, Myocytes, Cardiac, Embryoid Bodies (PMID 34537371)
- [[Oxygen results in increased response to xenobiotic stimulus] which results in increased susceptibility to flusilazole] which results in decreased expression of NES mRNA, in Mouse Embryonic Stem Cells, Myocytes, Cardiac, Embryoid Bodies (PMID 34537371)
- flusilazole results in decreased stem cell differentiation, in Embryo, Mammalian, Cell Line, Embryoid Bodies (PMID 32205227)
